SRSF6 (Homo sapiens): relations recorded in Comparative Toxicogenomics Database
Gene-to-gene relations here were derived automatically, often by joining two papers through a shared chemical. They need not mean that one gene acts on the other.

SRSF6 has its expression controlled by FGF2 [PMID 37664457]; NOG [PMID 27188386]; TP53 [PMID 15016801].
SRSF6 has its state changed by SRPK1 [PMID 23613995]; SRPK2 [PMID 23613995]; TNF.
SRSF6 is affected by (-)-epigallocatechin 3-gallate [PMID 22079256]; 2-methylcholine [PMID 21179406]; 3',5'-cyclic UMP; 5-fluorouracil; Bisphenol B [PMID 34186270]; FR900359 [PMID 37730182]; GSK690693 [PMID 31962201]; N(alpha)-methyl-L-tryptophan [PMID 31054353]; N-methyl-4-phenylpyridinium [PMID 24810058]; all-trans-retinoic acid [PMID 17218384]; atrazine [PMID 22378314]; benzo[a]pyrene [PMID 21632981]; benzo[a]pyrene diol epoxide I [PMID 19150397]; bisphenol A [PMID 34186270]; bisphenol F [PMID 34186270]; chloropicrin [PMID 26352163]; cisplatin [PMID 19561079]; copper(II) sulfate [PMID 19549813]; coumarin [PMID 35688186]; curcumin [PMID 17198877]; cyclosporin A [PMID 20106945, 25562108]; dioxygen [PMID 24236059]; dorsomorphin [PMID 27188386]; ethanol [PMID 28986285]; indometacin [PMID 16984733].
SRSF6 is affected by iron dichloride [PMID 35984750]; ivermectin [PMID 32959892]; leflunomide [PMID 28988120]; methylparaben [PMID 31745603]; niclosamide [PMID 36318118]; ozone [PMID 35430440]; paraquat [PMID 23613995]; piroxicam [PMID 21858171]; potassium chromate [PMID 22079256]; progesterone [PMID 18037150]; ribonucleotide; testosterone enanthate [PMID 17440010]; trichostatin A [PMID 24935251]; tunicamycin [PMID 29453283]; valproic acid [PMID 23179753, 26272509, 27188386, 29154799].